Kdo8N-lipid (A) (cpd17022) in ModelSEED biochemistry

formula C102H187N3O31P2, charge 0, mass 2011.0

Formed in:
- Myristoyl-ACP + Kdo8N-lipid IV(A) with laurate <=> ACP + Kdo8N-lipid (A) (rxn13696)
Consumed in:
- ATP + 3 UDP-galactose + UDP-N-acetyl-D-galactosamine + ADP-D-glycero-D-manno-heptose + Kdo8N-lipid (A) <=> 2 ADP + 3 UDP + 6 H+ + UMP + lps (S. oneidensis MR-1) (rxn13721)